# Cantleyine
KEGG compound C09933

[Properties]
- Formula: C11H13NO3
- Exact mass: 207.0895
- Mol weight: 207.23

[Cross-references]
- CAS: 30333-81-4
- PubChem: 12119
- ChEBI: 3365
- KNApSAcK: C00001965
- NIKKAJI: J442.110H
